SoNosP is a master regulator of the multicomponent S
NosP Signaling Modulates the NO/H-NOX-Mediated Multicomponent c-Di-GMP Network and Biofilm Formation in Shewanella oneidensis. Lisa-Marie Nisbett, et al. Biochemistry. ;58(48):4827-4841. PMC7290162, Figure 8

SoNosP is a master regulator of the multicomponent S. oneidensis c-di-GMP signaling network. SoNosP and its associated signaling pathway are essential for regulating complex biofilm formation in S. oneidensis, and the molecular mechanism for this regulation is modulation of HnoB phosphodiesterase activity. (A) The ferrous-unligated SoNosP/NahK signaling pathway strongly inhibits the H-NOX/HnoK signaling pathway. Ferrous-unligated H-NOX, however, has recently been demonstrated to downregulate HnoK autokinase activity. Consequently, the flux of phosphate to both HnoB and HnoD (darker arrows) significantly decreases, causing unphosphorylated HnoD to inhibit HnoB phosphodiesterase activity. This decrease in HnoB activity leads to increased levels of intracellular c-di-GMP and therefore complex biofilm production. (B) The NO-bound SoNosP/NahK signaling pathway inhibits the H-NOX/HnoK signaling pathway. NO-bound H-NOX has previously been demonstrated to inhibit HnoK autokinase activity only in a large molar excess. As a result, the flux of phosphate to both HnoB and HnoD (darker arrows) occurs and the inhibition of HnoB phosphodiesterase activity is alleviated, leading to biofilm dispersal as phosphorylated HnoD does not inhibit HnoB activity. NahK displays a kinetic preference for HnoC (dark arrow, ), which is a dedicated transcription factor that regulates gene transcription. From the data provided above, we can conclude that HnoC has no implications in regulating biofilm formation in this bacterium.

Text mining of the figure suggests these Homo sapiens genes: MCM8
